Slc18a3 (MGI:MGI:1101061)
Organism: Mus musculus
Type: Gene Ontology causal activity model

Annotated activities:
- Slc18a3 has monoamine transmembrane transporter activity [PMID 9427309]
Other statements:
- Slc18a3 (located in cytoplasm (part of brush cell of tracheobronchial tree)) [PMID 21606356]
- Slc18a3 (located in neuron projection (part of neuron; part of hippocampus)) [PMID 12074840]
- Slc18a3 (located in neuron projection (part of neuron; part of neocortex)) [PMID 12074840]
- Slc18a3 (located in terminal bouton (part of esophagus skeletal muscle; part of motor neuron)) [PMID 9853118]